Organism: Bacillus anthracis

Sub-pathway: S-methyl-5-thio-alpha-D-ribose 1-phosphate from S-methyl-5'-thioadenosine (hydrolase route)
Step 1 of 2: 5'-methylthioadenosine/S-adenosylhomocysteine nucleosidase, gene mtnN (BA_4602), UniProt Q81LL4, EC 3.2.2.9
  S-adenosyl-L-homocysteine + H2O = S-(5-deoxy-D-ribos-5-yl)-L-homocysteine + adenine [RHEA:17805]
  S-methyl-5'-thioadenosine + H2O = 5-(methylsulfanyl)-D-ribose + adenine [RHEA:13617]
  5'-deoxyadenosine + H2O => 5-deoxy-D-ribose + adenine [RHEA:29859]
  Evidence for the pathway: by sequence model
Step 2 of 2: Methylthioribose kinase, gene mtnK (BA_4252), UniProt Q81MJ5, EC 2.7.1.100
  5-(methylsulfanyl)-D-ribose + ATP = 5-(methylsulfanyl)-alpha-D-ribose 1-phosphate + ADP + H(+) [RHEA:22312]
  Function: Catalyzes the phosphorylation of methylthioribose into methylthioribose-1-phosphate.
  Evidence for the pathway: by sequence model

Sub-pathway: L-methionine from S-methyl-5-thio-alpha-D-ribose 1-phosphate
Step 1 of 6: Methylthioribose-1-phosphate isomerase, gene mtnA (BA_4251), UniProt Q81MJ6, EC 5.3.1.23
  5-(methylsulfanyl)-alpha-D-ribose 1-phosphate = 5-(methylsulfanyl)-D-ribulose 1-phosphate [RHEA:19989]
  Evidence for the pathway: by sequence model
Step 2 of 6: Methylthioribulose-1-phosphate dehydratase, gene mtnB (BA_4257), UniProt Q81MJ0, EC 4.2.1.109
  5-(methylsulfanyl)-D-ribulose 1-phosphate = 5-methylsulfanyl-2,3-dioxopentyl phosphate + H2O [RHEA:15549]
  Cofactors: Zn(2+)
  Evidence for the pathway: by sequence model
Step 3 of 6: 2,3-diketo-5-methylthiopentyl-1-phosphate enolase, gene mtnW (BA_4255), UniProt Q81MJ2, EC 5.3.2.5
  5-methylsulfanyl-2,3-dioxopentyl phosphate = 2-hydroxy-5-methylsulfanyl-3-oxopent-1-enyl phosphate [RHEA:18769]
  Cofactors: Mg(2+)
  Evidence for the pathway: by sequence model
Step 4 of 6: 2-hydroxy-3-keto-5-methylthiopentenyl-1-phosphate phosphatase, gene mtnX (BA_4256), UniProt Q81MJ1, EC 3.1.3.87
  2-hydroxy-5-methylsulfanyl-3-oxopent-1-enyl phosphate + H2O = 1,2-dihydroxy-5-(methylsulfanyl)pent-1-en-3-one + phosphate [RHEA:14481]
  Function: Dephosphorylates 2-hydroxy-3-keto-5-methylthiopentenyl-1-phosphate (HK-MTPenyl-1-P) yielding 1,2-dihydroxy-3-keto-5-methylthiopentene (DHK-MTPene).
  Evidence for the pathway: by sequence model
Step 5 of 6: Acireductone dioxygenase, gene mtnD (BA_4258), UniProt Q81MI9, EC 1.13.11.54, 1.13.11.53
  1,2-dihydroxy-5-(methylsulfanyl)pent-1-en-3-one + O2 = 3-(methylsulfanyl)propanoate + CO + formate + 2 H(+) [RHEA:14161]
  1,2-dihydroxy-5-(methylsulfanyl)pent-1-en-3-one + O2 = 4-methylsulfanyl-2-oxobutanoate + formate + 2 H(+) [RHEA:24504]
  Cofactors: Fe(2+), Ni(2+)
  Function: Catalyzes 2 different reactions between oxygen and the acireductone 1,2-dihydroxy-3-keto-5-methylthiopentene (DHK-MTPene) depending upon the metal bound in the active site. Fe-containing acireductone dioxygenase (Fe-ARD) produces formate and 2-keto-4-methylthiobutyrate (KMTB), the alpha-ketoacid precursor of methionine in the methionine recycle pathway. Ni-containing acireductone dioxygenase (Ni-ARD) produces methylthiopropionate, carbon monoxide and formate, and does not lie on the methionine recycle pathway.
  Evidence for the pathway: by sequence model

Pathway: L-methionine biosynthesis via salvage pathway (amino-acid biosynthesis) in Bacillus anthracis.
